SPRR1A: innate immunity interactions
Curated in InnateDB. Organism: Homo sapiens.

RNF2 interacts with SPRR1A (physical association). anti bait coimmunoprecipitation, epithelial cell, prostate gland, PMID 24457600; affinity chromatography technology, PMID 24457600